Aminosalicylic Acids
Rattus norvegicus, Comparative Toxicogenomics Database, MeSH D000636

Effects on cell and tissue processes:
- Aminosalicylic Acids results in decreased leukocyte degranulation, in Mast Cells (PMID 1978355)
